# PGRMC2 (progesterone receptor membrane component 2)

Organism: Homo sapiens
Source: CollecTRI2
Regulator class: DNA-binding transcription factor
Content: signed links from curated resources and from text mining of abstracts (ExTRI2); counts in brackets are statements of an increase or a decrease

Activated targets (1):
- CDKN1A (cyclin dependent kinase inhibitor 1A): ExTRI2; PMID 34986956

Repressed targets (4):
- VEGFA (vascular endothelial growth factor A): ExTRI2; PMID 37665239
- METTL3 (methyltransferase 3, N6-adenosine-methyltransferase complex catalytic subunit): ExTRI2; PMID 37665239
- METTL14 (methyltransferase 14, N6-adenosine-methyltransferase non-catalytic subunit): ExTRI2; PMID 37665239
- YTHDC2 (YTH N6-methyladenosine RNA binding protein C2): ExTRI2; PMID 37665239

Targets with no sign in the literature, given a positive sign by the database's default rules (3):
- CYP4F3 (cytochrome P450 family 4 subfamily F member 3): ExTRI2; PMID 23276631
- IGF2BP3 (insulin like growth factor 2 mRNA binding protein 3): ExTRI2; PMID 37665239
- MBP (myelin basic protein): ExTRI2; PMID 34110176
